RRG7 (SGD:S000005832)
Organism: Saccharomyces cerevisiae S288C
Type: Gene Ontology causal activity model

Annotated activities:
- RRG7 has no recorded biological process [GO_REF:0000015]
- RRG7 has no recorded molecular function [GO_REF:0000015]
Other statements:
- RRG7 (located in mitochondrion) [PMID 14562095]